Gleptoferron (USAN/INN)
KEGG drug D04321

Efficacy
* Hematinic (veterinary)

Comment
* veterinary medicine

Cross-references
* CAS: 57680-55-4
* PubChem: 47206248
